A biochemical reaction

## Equation
sn-Glycero-3-phosphocholine + H2O <=> Choline + sn-Glycerol 3-phosphate

## Compounds
- H2O (C00001, H2O)
- sn-Glycerol 3-phosphate (C00093, C3H9O6P)
- Choline (C00114, C5H14NO)
- sn-Glycero-3-phosphocholine (C00670, C8H21NO6P)

## Substrate-product pairs
- Choline / sn-Glycero-3-phosphocholine (RC00017)
- sn-Glycerol 3-phosphate / sn-Glycero-3-phosphocholine (RC00425)

## Pathways
- Glycerophospholipid metabolism (map00564)

This reaction is sn-glycero-3-phosphocholine glycerophosphohydrolase.
KEGG reaction R01030

## Enzymes
- glycerophosphocholine phosphodiesterase (EC 3.1.4.2)
- glycerophosphodiester phosphodiesterase (EC 3.1.4.46)

## Orthologs
- glycerophosphoryl diester phosphodiesterase (glpQ, ugpQ, K01126): Arabidopsis GDPD5, GDPD6; E. coli glpQ, ugpQ
- glycerophosphocholine phosphodiesterase GPCPD1 (GPCPD1, K18695): human GPCPD1
- glycerophosphodiester phosphodiesterase (GDE1, K18696): budding yeast GDE1; Arabidopsis SRG3, GDPD2, GDPD3
- glycerophosphocholine phosphodiesterase (GDPD5, K28873): human GDPD5

## Cross-references
- RHEA: 16064
